Kidney Function- Proximal Convoluted Tubule
Source: PathBank, through Pathway Commons. Organism: Homo sapiens.
These relations were computed from reaction records, so a cited paper may support only one of the underlying steps.

Relations between its molecules:
- Each of CA1, SLC38A4 catalyses a step that precedes the step catalysed by SLC4A4.
- SLC1A1 catalyses a step that precedes the step catalysed by SLC4A4 [PMID 7521911, 7791878, 7859077, 9108121, 9235899, 9651366 and 14 more].
- Each of SLC3A2, SLC7A6, SLC7A7 catalyses a step that precedes the step catalysed by SLC4A4 [PMID 9235899, 9651366, 9878049, 10347222, 10362779, 10545938 and 9 more].
- SLC4A4 catalyses a step that precedes the step catalysed by SLC1A1 [PMID 7521911, 7791878, 7859077, 9108121, 9235899, 9651366 and 13 more]; SLC38A4; SLC3A2, SLC7A7 [PMID 9235899, 9651366, 9878049, 10080182, 10080183, 10347222 and 9 more]; SLC6A20 [PMID 9235899, 9651366, 10347222, 10362779, 10545938, 10978526 and 5 more]; SLC7A6 [PMID 9235899, 9651366, 9878049, 10347222, 10362779, 10545938 and 5 more]; SLC9A1 [PMID 2536298, 7631746, 9235899, 9651366, 9933641, 10347222 and 8 more].
- SLC6A20 catalyses a step that precedes the step catalysed by SLC4A4 [PMID 9235899, 9651366, 10347222, 10362779, 10545938, 10978526 and 8 more].
- Each of water, carbon dioxide is consumed under control of CA1 [PMID 7574487, 11101628, 11172051, 11676494, 14600151].
- water is used to produce hydron; hydrogencarbonate [PMID 7011879, 7574487, 7672338, 10677517, 10938543, 11101628 and 10 more].
- carbon dioxide is used to produce hydron; hydrogencarbonate [PMID 120192, 234739, 1311094, 1554744, 2111324, 2169869 and 48 more].
- CA1 controls production of hydron; hydrogencarbonate [PMID 7574487, 11101628, 11172051, 11676494, 14600151].
- water reacts with carbon dioxide [PMID 7011879, 7574487, 7672338, 10677517, 10938543, 11101628 and 10 more].
- Each of AQP1, AQP2, AQP3 controls transport of the chemical water [PMID 1373524, 1510932, 3049610, 7503232, 7510718, 7526388 and 54 more].
- SLC1A1 controls transport of the chemical L-alpha-amino acid; sodium(1+) [PMID 7521911, 7791878, 7859077, 7914198, 9108121, 11242046 and 2 more].
- SLC22A2 controls transport of the chemical organic cation.
- SLC22A6 controls transport of the chemical organic anion.
- SLC38A4 controls transport of the chemical L-alpha-amino acid, sodium(1+).
- Each of SLC3A1, SLC7A9 controls transport of the chemical L-cysteine.
- SLC3A2 controls transport of the chemical L-alpha-amino acid, amino acid; sodium(1+) [PMID 9878049, 10903140].
- SLC4A4 controls transport of the chemical hydrogencarbonate, sodium(1+) [PMID 9235899, 9651366, 10347222, 10362779, 10545938, 10978526 and 3 more].
- SLC6A20 controls transport of the chemical chloride [PMID 15632147, 18195088, 18400692, 19184091, 19657969]; proline; sodium(1+) [PMID 15632147].
- Each of SLC7A5, SLC7A8 controls transport of the chemical amino acid.
- Each of SLC7A6, SLC7A7 controls transport of the chemical L-alpha-amino acid; sodium(1+) [PMID 9878049, 10903140].
- SLC9A1 controls transport of the chemical sodium(1+) [PMID 2536298, 7631746, 9933641, 10444453, 16850186].
- Found in complexes with one another: SLC3A2, SLC7A5 [PMID 9751058, 14681455, 30867591, 33758168].
- Found in complexes with one another: SLC3A2, SLC7A6 [PMID 10903140, 11311135, 14681455, 23940088, 36830670].
- Found in complexes with one another: SLC3A2, SLC7A7 [PMID 9878049, 11311135, 14681455, 23940088, 36830670].
- Found in complexes with one another: SLC3A2, SLC7A8 [PMID 11507094, 14681455, 33758168, 36310334].
- Found in complexes with one another: SLC3A1, SLC7A9 [PMID 14681455, 32494597, 32817565].

Genes (18): AQP1, AQP2, AQP3, CA1, SLC1A1, SLC22A2, SLC22A6, SLC38A4, SLC3A1, SLC3A2, SLC4A4, SLC6A20, SLC7A5, SLC7A6, SLC7A7, SLC7A8, SLC7A9, SLC9A1
Small molecules (12): L-alpha-amino acid; L-cysteine; amino acid; carbon dioxide; chloride; hydrogencarbonate; hydron; organic anion; organic cation; proline; sodium(1+); water